Reaction: Prephytoene diphosphate <-> Diphosphate + Phytoene (SABIO-RK)

Capsicum annuum: phytoene synthase (EC 2.5.1.32), PSY1 (P37272). Source: Carotenoid biosynthesis: Isolation and characterization of a bifunctional enzyme catalyzing the synthesis of phytoene (PMID 16578835).
  - Prephytoene diphosphate => Phytoene + Diphosphate; tissue fruit; cofactor Mn2+; rate law Michaelis-Menten; pH 7.6, 30 °C; concentration(Prephytoene diphosphate) 0 to 2e-06 M, Km(Prephytoene diphosphate) 2.7e-07 M, concentration(Mn2+) 0.002 M